Glycolysis in Eremothecium gossypii (strain ATCC 10895 / CBS 109.51 / FGSC 9923 / NRRL Y-1056) (Yeast) (Ashbya gossypii)

Class: Carbohydrate degradation

Sub-pathway: D-glyceraldehyde 3-phosphate and glycerone phosphate from D-glucose
Step 2 of 4: Glucose-6-phosphate isomerase, gene PGI1 (AEL249C), UniProt Q758L0, EC 5.3.1.9, 5.1.3.-
  alpha-D-glucose 6-phosphate <=> beta-D-fructose 6-phosphate [RHEA:11816]
  alpha-D-glucose 6-phosphate <=> beta-D-glucose 6-phosphate [RHEA:16249]
  alpha-D-fructose 6-phosphate <=> beta-D-fructose 6-phosphate [RHEA:85579]
  alpha-D-mannose 6-phosphate <=> beta-D-mannose 6-phosphate [RHEA:85583]
  D-glucose 6-phosphate <=> D-mannose 6-phosphate [RHEA:85575]
  Location: Cytoplasm, cytosol
  Function: Isomerase that catalyzes the conversion of alpha-D-glucose-6-phosphate to beta-D-fructose-6-phosphate, the second step in glycolysis, and the reverse reaction in gluconeogenesis, within the cytoplasm (By similarity). Also shows C2-epimerase activity, interconverting D-glucose-6-phosphate (G6P) and D-mannose-6-phosphate (M6P) (By similarity). Also displays anomerase activity, interconverting alpha and beta-anomeric forms of G6P, D-fructose-6-phosphate and M6P (By similarity).
  Evidence for the pathway: curator inference

Sub-pathway: D-glyceraldehyde 3-phosphate from glycerone phosphate
Step 1 of 1: Triosephosphate isomerase, gene TPI1 (AGL201C), UniProt Q750Y8, EC 5.3.1.1
  D-glyceraldehyde 3-phosphate = dihydroxyacetone phosphate [RHEA:18585]

Sub-pathway: pyruvate from D-glyceraldehyde 3-phosphate
Step 1 of 5: Glyceraldehyde-3-phosphate dehydrogenase, gene GPD (AER031C), UniProt Q757I2, EC 1.2.1.12
  D-glyceraldehyde 3-phosphate + phosphate + NAD(+) = (2R)-3-phospho-glyceroyl phosphate + NADH + H(+) [RHEA:10300]
  Location: Cytoplasm
Step 2 of 5: Phosphoglycerate kinase, gene PGK1 (AEL038C), UniProt Q757Q0, EC 2.7.2.3
  (2R)-3-phosphoglycerate + ATP = (2R)-3-phospho-glyceroyl phosphate + ADP [RHEA:14801]
  Cofactors: Mg(2+)
  Location: Cytoplasm. Mitochondrion
  Function: Catalyzes one of the two ATP producing reactions in the glycolytic pathway via the reversible conversion of 1,3-diphosphoglycerate to 3-phosphoglycerate (By similarity). Both L- and D- forms of purine and pyrimidine nucleotides can be used as substrates, but the activity is much lower on pyrimidines (By similarity). Negatively regulates the biosynthesis of acetyl-CoA from pyruvate in the mitochondrion (By similarity).
  Evidence for the pathway: by similarity
Step 4 of 5: Enolase, gene ENO (AER294C), UniProt Q756H2, EC 4.2.1.11
  (2R)-2-phosphoglycerate = phosphoenolpyruvate + H2O [RHEA:10164]
  Cofactors: Mg(2+)
  Location: Cytoplasm
Step 5 of 5: Pyruvate kinase, gene PYK1 (ADR368W), UniProt Q759A9, EC 2.7.1.40
  pyruvate + ATP = phosphoenolpyruvate + ADP + H(+) [RHEA:18157]
  Cofactors: Mg(2+), K(+)
